Ritonavir
Macaca mulatta, Comparative Toxicogenomics Database, MeSH D019438

Effects on cell and tissue processes:
- Ritonavir affects viral life cycle, in Kidney, Cell Line (PMID 16723558)
